A human disease entry

## Genes
* (HSAN1/HSN1A) SPTLC1 (serine palmitoyltransferase long chain base subunit 1)
* (HSAN1C) SPTLC2 (serine palmitoyltransferase long chain base subunit 2)
* (HSAN2A) WNK1 (WNK lysine deficient protein kinase 1)
* (HSAN2B) FAM134B (reticulophagy regulator 1)
* (HSAN2C) KIF1A (kinesin family member 1A)
* (HSAN2D) SCN9A (sodium voltage-gated channel alpha subunit 9)
* (HSAN3) IKBKAP (elongator acetyltransferase complex subunit 1)
* (HSAN4) NTRK1 (neurotrophic receptor tyrosine kinase 1)
* (HSAN5) NGFB (nerve growth factor)
* (HSAN6) DST (dystonin)
* (HSAN7) SCN11A (sodium voltage-gated channel alpha subunit 11)
* (HSAN8) PRDM12 (PR/SET domain 12)
* (HSAN9) TECPR2 (tectonin beta-propeller repeat containing 2)
* (HSN1D) ATL1 (atlastin GTPase 1)
* (HSN1E) DNMT1 (DNA methyltransferase 1)
* (HSN1F) ATL3 (atlastin GTPase 3)

## Pathways
* Autophagy - animal (hsa04140)
* Parathyroid hormone synthesis, secretion and action (hsa04928)
* Sphingolipid signaling pathway (hsa04071)
* Sphingolipid metabolism (hsa00600)
* Neurotrophin signaling pathway (hsa04722)
* Inflammatory mediator regulation of TRP channels (hsa04750)

## Networks
* Hormone/cytokine signaling (nt06325)
* Autophagy (nt06532)
* Cytoskeleton in neurons (nt06541)
* Cornified envelope formation (nt06545)

The disease described above: Hereditary sensory and autonomic neuropathy
KEGG disease H00265
Category: Nervous system disease

Hereditary sensory and autonomic neuropathies (HSAN) are clinically and genetically heterogeneous group of disorders of low prevalence. They are characterized by neuronal atrophy and degeneration, predominantly affecting peripheral sensory and autonomic neurons. Hallmark features are progressive sensory loss, chronic skin ulcers, and other skin abnormalities. Autonomic features vary between different subgroups.

## Subgroups
* Familial dysautonomia
* Congenital pain insensitivity with anhidrosis
* Hereditary sensory neuropathy (HSN)
* Hereditary sensory neuropathy with spastic paraplegia

## Classification
* Human diseases in ICD-11 classification > 08 Diseases of the nervous system > Disorders of nerve root, plexus or peripheral nerves > Hereditary neuropathy > 8C21  Hereditary sensory or autonomic neuropathy
* Pathway-based classification of diseases > Cellular processes > nt06532  Autophagy
* Pathway-based classification of diseases > Cellular processes > nt06541  Cytoskeleton in neurons
* Pathway-based classification of diseases > Cellular processes > nt06545  Cornified envelope formation
* Pathway-based classification of diseases > Endocrine system > nt06325  Hormone/cytokine signaling

## Cross-references
* ICD-11: 8C21
* MeSH: D009477
* OMIM: 162400 613640 201300 613115 614213 243000 223900 256800 608654 614653 615548 616488 615031 613708 614116 615632 256840

## References
* Verpoorten N et al. Disease mechanisms in hereditary sensory and autonomic neuropathies. Neurobiol Dis 21:247-55 (2006) doi:10.1016/j.nbd.2005.08.004
* Auer-Grumbach M et al. Molecular genetics of hereditary sensory neuropathies. Neuromolecular Med 8:147-58 (2006) PMID:16775373 [SPTLC1, WNK1, IKBKAP, NTRK1, NGFB]
* Rotthier A et al. Mutations in the SPTLC2 subunit of serine palmitoyltransferase cause hereditary sensory and autonomic neuropathy type I. Am J Hum Genet 87:513-22 (2010) PMID:20920666 [SPTLC2]
* Kurth I et al. Mutations in FAM134B, encoding a newly identified Golgi protein, cause severe sensory and autonomic neuropathy. Nat Genet 41:1179-81 (2009) PMID:19838196 [FAM134B]
* Riviere JB et al. KIF1A, an axonal transporter of synaptic vesicles, is mutated in hereditary sensory and autonomic neuropathy type 2. Am J Hum Genet 89:219-30 (2011) PMID:21820098 [KIF1A]
* Cox JJ et al. An SCN9A channelopathy causes congenital inability to experience pain. Nature 444:894-8 (2006) PMID:17167479 [SCN9A]
* Edvardson S et al. Hereditary sensory autonomic neuropathy caused by a mutation in dystonin. Ann Neurol 71:569-72 (2012) PMID:22522446 [DST]
* Woods CG et al. The phenotype of congenital insensitivity to pain due to the NaV1.9 variant p.L811P. Eur J Hum Genet 23:561-3 (2015) PMID:25118027 [SCN11A]
* Chen YC et al. Transcriptional regulator PRDM12 is essential for human pain perception. Nat Genet 47:803-8 (2015) PMID:26005867 [PRDM12]
* Oz-Levi D et al. Mutation in TECPR2 reveals a role for autophagy in hereditary spastic paraparesis. Am J Hum Genet 91:1065-72 (2012) PMID:23176824 [TECPR2]
* Guelly C et al. Targeted high-throughput sequencing identifies mutations in atlastin-1 as a cause of hereditary sensory neuropathy type I. Am J Hum Genet 88:99-105 (2011) PMID:21194679 [ATL1]
* Klein CJ et al. Mutations in DNMT1 cause hereditary sensory neuropathy with dementia and hearing loss. Nat Genet 43:595-600 (2011) PMID:21532572 [DNMT1]
* Kornak U et al. Sensory neuropathy with bone destruction due to a mutation in the membrane-shaping atlastin GTPase 3. Brain 137:683-92 (2014) PMID:24459106 [ATL3]
